Complex: nKHC-KLC1-uKHC kinesin complex
Organism: Mus musculus
Source: CORUM 5.0

Subunits:
- Kif5a
- Kif5b
- Klc1